Alternate Carbon source in Escherichia coli 55989
Subsystem of iEC55989_1330, a genome-scale metabolic model of Escherichia coli 55989. It holds 4 reactions and 6 genes.

- D Galactosamine [periplasm] + Phosphoenolpyruvate [cytosol] => D Galactosamine 6 phosphate [cytosol] + Pyruvate [cytosol]. D Galactosamine transport via PEPPyr  periplasm, encoded by EC55989_3554 and agaB [EC55989_3558] and agaC [EC55989_3559] and agaD [EC55989_3560].
- D Galactosamine 6 phosphate + H2O => Ammonium + D-Tagatose 6-phosphate in the cytosol. N Acetyl D Galactosamine 6 phosphate isomerase (EC 5.3.1.-), encoded by agaI [EC55989_3561].
- H2O + Raffinose => D-Fructose + Melibiose in the periplasm. Raffinose hydrolase (EC 3.2.1.26), encoded by cscA [EC55989_2656].
- N Acetyl D galactosamine 6 phosphate + H2O => D Galactosamine 6 phosphate + Ammonium in the cytosol. D Galactosamine 6 phosphate isomerase, encoded by agaI [EC55989_3561].

Genes: EC55989_3554, agaB, agaC, agaD, agaI, cscA